Data on one enzyme class from the literature (BRENDA) (part 5 of 9)
Reaction: (S)-dihydroorotate + a quinone = Orotate + a quinol

Ki:
- 0.00001 mM for dichloro-allyllawsone; Rattus norvegicus [Knecht 2000]
- 0.0000232 mM for brequinar sodium (full-length native enzyme); Homo sapiens [Copeland 1995]
- 0.0000265 mM for brequinar sodium (recombinant enzyme); Homo sapiens [Copeland 1995]
- 0.00005 mM for 2-cyano-3-(9-ethyl-9H-carbazol-3-ylamino)acrylic acid ethyl ester; Plasmodium falciparum [Heikkilä 2007]
- 0.000061 mM for Lapachol; Rattus norvegicus [Knecht 2000]
- 0.000067 mM for dichloro-allyllawsone; Homo sapiens [Knecht 2000]
- 0.000174 mM for decylubiquinone (wild type enzyme, at pH 8.0 and 25°C); Toxoplasma gondii [Hegewald 2013]
- 0.0002-0.0009 mM for 2-hydroxyethylidene-cyanoacetic acid 4-trifluoromethyl anilide (competitive to dihydroorotate); Homo sapiens [Knecht 1996]
- 0.0002-0.0009 mM for 2-hydroxyethylidene-cyanoacetic acid 4-trifluoromethyl anilide (competitive to ubiquinone, non-competitive to dihydroorotate, parent compound leflunomide has no inhibitory effect at concentrations up to 0.001 mM); Homo sapiens [Davis 1996]
- 0.000333 mM for decylubiquinone (mutant enzyme N302S, at pH 8.0 and 25°C); Toxoplasma gondii [Hegewald 2013]
- 0.000418 mM for (S)-dihydroorotate (wild type enzyme, at pH 8.0 and 25°C); Toxoplasma gondii [Hegewald 2013]
- 0.000618 mM for Lapachol; Homo sapiens [Knecht 2000]
- 0.000698 mM for atovaquone; Rattus norvegicus [Knecht 2000]
- 0.001 mM for 2-hydroxyethylidene-cyanoacetic acid 4-trifluoromethyl anilide (non-competitive to decyclubiquinone); Homo sapiens [Knecht 1996]
- 0.001565 mM for (S)-dihydroorotate (mutant enzyme N302S, at pH 8.0 and 25°C); Toxoplasma gondii [Hegewald 2013]
- 0.003 mM for Barbituric acid; Enterococcus faecalis [Marcinkeviciene 2000]
- 0.005 mM for Orotic acid (competitive to dihydroorotate); Bos taurus [Hines 1989]
- 0.0134 mM for Orotate; Escherichia coli [Bjoernberg 1999]
- 0.015 mM for atovaquone; Homo sapiens [Knecht 2000]
- 0.0151 mM for 5-Fluoroorotate; Plasmodium falciparum [Krungkrai 1995]
- 0.018 mM for Orotate; Plasmodium falciparum [Krungkrai 1995]
- 0.0182 mM for Orotate; Plasmodium falciparum [Krungkrai 1995]
- 0.0244 mM for 5-aminoorotate; Plasmodium falciparum [Krungkrai 1995]
- 0.0388 mM for Orotate; Enterococcus faecalis [Marcinkeviciene 2000]
- 0.049 mM for Lawsone; Rattus norvegicus [Knecht 2000]
- 0.059 mM for redoxal (pH 8.0, 25°C, varied substrate L-dihydroorotate, N-terminally truncated protein); Plasmodium falciparum [Baldwin 2002]
- 0.0604 mM for 2-cyano-3-(9-ethyl-9H-carbazol-3-ylamino)acrylic acid ethyl ester; Homo sapiens [Heikkilä 2007]
- 0.086 mM for redoxal (pH 8.0, 25°C, varied substrate QD, N-terminally truncated protein); Plasmodium falciparum [Baldwin 2002]
- 0.092 mM for Barbiturate; Bos taurus [Hines 1989]
- 0.1185 mM for 5-Methylorotate; Plasmodium falciparum [Krungkrai 1995]
- 0.1408 mM for 5-bromoorotate; Plasmodium falciparum [Krungkrai 1995]
- 0.16 mM for 3-hydroxy-2-(3,3-dichloroallyl)-1,4-naphthoquinone (pH 8.0, 25°C, varied substrate L-dihydroorotate, N-terminally truncated protein); Plasmodium falciparum [Baldwin 2002]
- 0.2246 mM for 5-iodoorotate; Plasmodium falciparum [Krungkrai 1995]
- 0.25 mM for 3-hydroxy-2-(3,3-dichloroallyl)-1,4-naphthoquinone (pH 8.0, 25°C, varied substrate QD, N-terminally truncated protein); Plasmodium falciparum [Baldwin 2002]
- 0.4 mM for 2-cyano-3-cyclopropyl-3-hydroxy-N-[4'-(nitro)phenyl]-propenamide (pH 8.0, 25°C, varied substrate QD, N-terminally truncated protein); Plasmodium falciparum [Baldwin 2002]
- 0.5 mM for Lawsone; Homo sapiens [Knecht 2000]

IC50:
- 0.00000971 mM for 2-(4-(2-chloropyridin-3-yl)phenyl)-6-fluoro-3-methylquinoline-4-carboxylic acid (pH 8.0, 22°C); Homo sapiens [Madak 2018]
- 0.00001 mM for brequinar (pH 8.0, 22°C); Homo sapiens [Petrovic 2020]
- 0.0000118 mM for 2-(2'-fluoro-[1,1'-biphenyl]-4-yl)-3-methyl-6-(trifluoromethyl)-1,7-naphthyridine-4-carboxylic acid (pH 8.0, 22°C); Homo sapiens [Madak 2018]
- 0.000012 mM for Genz-668857 (pH 8.0, temperature not specified in the publication); Plasmodium berghei [Booker 2010]
- 0.000013 mM for 2-[(2,5-dichlorophenyl)sulfanyl]-5-ethyl[1,2,4]triazolo[1,5-a]pyrimidin-7-ol (or above, pH not specified in the publication, temperature not specified in the publication); Homo sapiens [Bedingfield 2012]
- 0.000014 mM for Genz-667348 (pH 8.0, temperature not specified in the publication); Plasmodium berghei [Booker 2010]
- 0.000015 mM for 6-chloro-2-(2'-fluorobiphenyl-4-yl)quinoline-4-carboxylic acid (pH 8.0, 22°C); Homo sapiens [Walse 2008]
- 0.000015 mM for Genz-668857 (pH 8.0, temperature not specified in the publication); Plasmodium vivax [Booker 2010]
- 0.000015 mM for Genz-669178 (pH 8.0, temperature not specified in the publication); Plasmodium vivax [Booker 2010]
- 0.000016 mM for N-(3,5-dichlorophenyl)-2-methyl-3-nitrobenzamide (pH not specified in the publication, temperature not specified in the publication); Plasmodium falciparum [Phillips 2010]
- 0.000018 mM for ethyl 4-phenyl-2-((5,6,7,8-tetrahydronaphthalen-2-yl)-amino)thiazole-5-carboxylate (at pH 8.0 and 22°C); Homo sapiens [Zhu 2015]
- 0.000019 mM for Lapachol (pH 8.2, 25°C); Schistosoma mansoni [Calil 2019]
- 0.0000212 mM for 2-([1,1'-biphenyl]-4-yl)-3-methyl-6-(trifluoromethyl)-1,7-naphthyridine-4-carboxylic acid (pH 8.0, 22°C); Homo sapiens [Madak 2018]
- 0.000022 mM for (2Z)-2-cyano-N-(2,2'-dichlorobiphenyl-4-yl)-3-hydroxybut-2-enamide; Homo sapiens [Davies 2009]
- 0.000022 mM for Genz-667348 (pH 8.0, temperature not specified in the publication); Plasmodium falciparum [Booker 2010]
- 0.0000221 mM for 2-(4-(2-methylpyridin-3-yl)phenyl)quinoline-4-carboxylic acid (pH 8.0, 22°C); Homo sapiens [Madak 2018]
- 0.000023 mM for 2-hydroxy-3-(3-methylbutyl)naphthalene-1,4-dione (pH 8.2, 25°C); Schistosoma mansoni [Calil 2019]
- 0.000026 mM for ethyl 2-((2,3-dihydro-1h-inden-5-yl)amino)-4-phenylthiazole-5-carboxylate (at pH 8.0 and 22°C); Homo sapiens [Zhu 2015]
- 0.0000262 mM for 2-(4-(2-chloro-6-methylpyridin-3-yl)phenyl)-6-fluoro-3-methylquinoline-4-carboxylic acid (pH 8.0, 22°C); Homo sapiens [Madak 2018]
- 0.0000283 mM for 2-([1,1'-biphenyl]-4-yl)-3-methyl-1,7-naphthyridine-4-carboxylic acid (pH 8.0, 22°C); Homo sapiens [Madak 2018]
- 0.000029 mM for ethyl 2-(naphthalen-2-ylamino)-4-phenylthiazole-5-carboxylate (at pH 8.0 and 22°C); Homo sapiens [Zhu 2015]
- 0.0000327 mM for 2-(4-(2-chloropyridin-3-yl)phenyl)quinoline-4-carboxylic acid (pH 8.0, 22°C); Homo sapiens [Madak 2018]
- 0.000035 mM for ethyl 2-((3-chloro-4-methylphenyl)amino)-4-phenylthiazole-5-carboxylate (at pH 8.0 and 22°C); Homo sapiens [Zhu 2015]
- 0.000036 mM for 6-chloro-2-(4-(2-chloropyridin-3-yl)phenyl)-3-methylquinoline-4-carboxylic acid (pH 8.0, 22°C); Homo sapiens [Madak 2018]
- 0.000037 mM for brequinar (pH 8.2, 25°C); Homo sapiens [Nonato 2019, Calil 2019]
- 0.00004 mM for ethyl 4-(4-ethoxybenzyl)-3,5-dimethyl-1H-pyrrole-2-carboxylate (pH 8.0); Plasmodium vivax [Patel 2008]
- 0.00004 mM for Genz-669178 (pH 8.0, temperature not specified in the publication); Plasmodium berghei [Booker 2010]
- 0.000042 mM for 5-(2-methyl-1H-indol-1-yl)-N-propylthiophene-2-carboxamide (pH 8.0); Plasmodium falciparum [Patel 2008]
- 0.000042 mM for 5-(2-methyl-1H-indol-1-yl)-N-propylthiophene-2-carboxamide (pH not specified in the publication, temperature not specified in the publication); Plasmodium falciparum [Phillips 2010]
- 0.000042 mM for Genz-667348 (pH 8.0, temperature not specified in the publication); Plasmodium vivax [Booker 2010]
- 0.000044 mM for Genz-668857 (pH 8.0, temperature not specified in the publication); Plasmodium falciparum [Booker 2010]
- 0.000047 mM for 5-methyl-N-(naphthalen-2-yl)[1,2,4]triazolo[1,5-a]pyrimidin-7-amine (pH not specified in the publication, temperature not specified in the publication); Plasmodium falciparum [Phillips 2010]
- 0.000049 mM for ethyl 2-((3-fluoro-4-methylphenyl)amino)-4-phenylthiazole-5-carboxylate (at pH 8.0 and 22°C); Homo sapiens [Zhu 2015]
- 0.00005 mM for Genz-669178 (pH 8.0, temperature not specified in the publication); Plasmodium falciparum [Booker 2010]
- 0.00005 mM for N-(2,4-dichlorophenyl)naphthalene-2-carboxamide (pH not specified in the publication, temperature not specified in the publication); Plasmodium falciparum [Phillips 2010]
- 0.000051 mM for 2-([1,1'-biphenyl]-4-yl)quinoline-4-carboxylic acid (pH 8.0, 22°C); Homo sapiens [Madak 2018]
- 0.000051 mM for 2-[(2,5-dichlorophenyl)sulfanyl]-5-methyl[1,2,4]triazolo[1,5-a]pyrimidin-7-ol (pH not specified in the publication, temperature not specified in the publication); Homo sapiens [Bedingfield 2012]
- 0.0000542 mM for 2-(4-(2-chloropyridin-3-yl)phenyl)-3,6-dimethylquinoline-4-carboxylic acid (pH 8.0, 22°C); Homo sapiens [Madak 2018]
- 0.0000543 mM for 2-(4-(2-chloropyridin-3-yl)phenyl)-3-methylquinoline-4-carboxylic acid (pH 8.0, 22°C); Homo sapiens [Madak 2018]
- 0.000056 mM for N-(anthracen-2-yl)-5-methyl[1,2,4]triazolo[1,5-a]pyrimidin-7-amine (pH not specified in the publication, temperature not specified in the publication); Plasmodium falciparum [Phillips 2010]
- 0.000058 mM for ethyl 2-((3,4-dimethylphenyl)amino)-4-phenylthiazole-5-carboxylate (at pH 8.0 and 22°C); Homo sapiens [Zhu 2015]
- 0.00006 mM for 5-(2-methyl-1H-indol-1-yl)-N-propylthiophene-2-carboxamide (pH 8.0); Plasmodium berghei [Patel 2008]
- 0.00006 mM for ethyl 4-(4-ethoxybenzyl)-3,5-dimethyl-1H-pyrrole-2-carboxylate (pH 8.0); Plasmodium berghei [Patel 2008]
- 0.0000744 mM for 6-chloro-2-(4-(2-chloro-6-methylpyridin-3-yl)phenyl)-3-methylquinoline-4-carboxylic acid (pH 8.0, 22°C); Homo sapiens [Madak 2018]
- 0.0000754 mM for 2-([1,1'-biphenyl]-4-yl)-3-methylquinoline-4-carboxylic acid (pH 8.0, 22°C); Homo sapiens [Madak 2018]
- 0.000077 mM for 2,8-dimethyl-N-[4-(trifluoromethyl)phenyl]pyrrolo[1,2-a]pyrimidin-4-amine (pH and temperature not specified in the publication); Plasmodium falciparum [Stocks 2014]
- 0.000077 mM for N-[3-fluoro-4-(trifluoromethyl)phenyl]-5-methyl[1,2,4]triazolo[1,5-a]pyrimidin-7-amine (pH not specified in the publication, temperature not specified in the publication); Plasmodium falciparum [Phillips 2010]
- 0.000078 mM for 2-(2-chloroanilino)-3-hydroxynaphthalene-1,4-dione (pH 8.2, 25°C); Schistosoma mansoni [Calil 2019]
- 0.0000794 mM for 6-fluoro-2-(4-(2-fluoropyridin-3-yl)phenyl)-3-methylquinoline-4-carboxylic acid (pH 8.0, 22°C); Homo sapiens [Madak 2018]
- 0.000081 mM for 5-methoxy-2-[(4-phenoxyphenyl)amino]benzoic acid (pH 8.0, 22°C); Homo sapiens [Walse 2008]
- 0.000083 mM for ethyl 4-(4-ethoxybenzyl)-3,5-dimethyl-1H-pyrrole-2-carboxylate (pH 8.0); Plasmodium falciparum [Patel 2008]
- 0.000083 mM for ethyl 4-(4-ethoxybenzyl)-3,5-dimethyl-1H-pyrrole-2-carboxylate (pH not specified in the publication, temperature not specified in the publication); Plasmodium falciparum [Phillips 2010]
- 0.00009 mM for (2Z)-N-(biphenyl-4-yl)-2-cyano-3-hydroxybut-2-enamide; Homo sapiens [Davies 2009]
- 0.0001 mM for Lapachol (pH 8.2, 25°C); Homo sapiens [Calil 2019]
- 0.000108 mM for 2-hydroxy-3-[3-(trifluoromethyl)anilino]naphthalene-1,4-dione (pH 8.2, 25°C); Homo sapiens [Calil 2019]
- 0.00011 mM for 4-pentyl-1,3,4,10-tetrahydroacridin-9(2H)-one (pH 8.0); Plasmodium berghei [Patel 2008]
- 0.000111 mM for 2-hydroxy-3-[3-(trifluoromethyl)anilino]naphthalene-1,4-dione (pH 8.2, 25°C); Schistosoma mansoni [Calil 2019]
- 0.000117 mM for (2Z)-2-cyano-3-cyclopropyl-3-hydroxy-N-[4-(trifluoromethyl)phenyl]prop-2-enamide; Homo sapiens [Davies 2009]
- 0.000123 mM for 2-(2,3-dichloroanilino)-3-hydroxynaphthalene-1,4-dione (pH 8.2, 25°C); Homo sapiens [Calil 2019]
- 0.000127 mM for 2-(2'-methoxy-[1,1'-biphenyl]-4-yl)quinoline-4-carboxylic acid (pH 8.0, 22°C); Homo sapiens [Madak 2018]
- 0.000128 mM for ethyl 2-((4-bromo-3-(trifluoromethyl)phenyl)amino)-4-phenylthiazole-5-carboxylate (at pH 8.0 and 22°C); Homo sapiens [Zhu 2015]
- 0.000129 mM for 2-(3-chloroanilino)-3-hydroxynaphthalene-1,4-dione (pH 8.2, 25°C); Schistosoma mansoni [Calil 2019]
- 0.00013 mM for (2Z)-2-cyano-N-(3'-ethoxybiphenyl-4-yl)-3-hydroxybut-2-enamide; Homo sapiens [Davies 2009]
- 0.00013 mM for (2Z)-N-(2'-chlorobiphenyl-4-yl)-2-cyano-3-hydroxybut-2-enamide; Homo sapiens [Davies 2009]
- 0.000131 mM for ethyl 2-((4-chloro-3-(trifluoromethyl)phenyl)amino)-4-phenylthiazole-5-carboxylate (at pH 8.0 and 22°C); Homo sapiens [Zhu 2015]
- 0.000148 mM for 2-(4-(2-(trifluoromethyl)pyridin-3-yl)phenyl)quinoline-4-carboxylic acid (pH 8.0, 22°C); Homo sapiens [Madak 2018]
- 0.00016 mM for 5,6-dimethyl-N-(naphthalen-2-yl)[1,2,4]triazolo[1,5-a]pyrimidin-7-amine (pH not specified in the publication, temperature not specified in the publication); Plasmodium falciparum [Phillips 2010]
- 0.00016 mM for diethyl [(dibenzo[b,d]thiophen-2-ylamino)methylidene]propanedioate (pH not specified in the publication, temperature not specified in the publication); Plasmodium falciparum [Phillips 2010]
- 0.000163 mM for teriflunomide (at pH 8.0 and 22°C); Homo sapiens [Zhu 2015]
- 0.000165 mM for 2-(4-(2-methoxypyridin-3-yl)phenyl)quinoline-4-carboxylic acid (pH 8.0, 22°C); Homo sapiens [Madak 2018]
- 0.000165 mM for 6-chloro-2-(4-(2-fluoropyridin-3-yl)phenyl)-3-methylquinoline-4-carboxylic acid (pH 8.0, 22°C); Homo sapiens [Madak 2018]
- 0.00017 mM for (2Z)-N-[2'-chloro-3-(trifluoromethyl)biphenyl-4-yl]-2-cyano-3-hydroxybut-2-enamide; Homo sapiens [Davies 2009]
- 0.00017 mM for 5-(2-methyl-1H-benzimidazol-1-yl)-N-propylthiophene-2-carboxamide (pH not specified in the publication, temperature not specified in the publication); Plasmodium falciparum [Phillips 2010]
- 0.000174 mM for ethyl 2-((3,4-dichlorophenyl)amino)-4-phenylthiazole-5-carboxylate (at pH 8.0 and 22°C); Homo sapiens [Zhu 2015]
- 0.00018 mM for (2Z)-2-cyano-N-(2',3-dichlorobiphenyl-4-yl)-3-hydroxybut-2-enamide; Homo sapiens [Davies 2009]
- 0.000184 mM for 2-(4-(2-chloro-6-methylpyridin-3-yl)phenyl)-3-methylquinoline-4-carboxylic acid (pH 8.0, 22°C); Homo sapiens [Madak 2018]
- 0.000185 mM for 2-(4-chloroanilino)-3-hydroxynaphthalene-1,4-dione (pH 8.2, 25°C); Schistosoma mansoni [Calil 2019]
- 0.00019 mM for (2Z)-2-cyano-N-(2,3'-dichlorobiphenyl-4-yl)-3-hydroxybut-2-enamide; Homo sapiens [Davies 2009]
- 0.00019 mM for 2-(2,3-dichloroanilino)-3-hydroxynaphthalene-1,4-dione (pH 8.2, 25°C); Schistosoma mansoni [Calil 2019]
- 0.00019 mM for 5-ethyl-N-(naphthalen-2-yl)[1,2,4]triazolo[1,5-a]pyrimidin-7-amine (pH not specified in the publication, temperature not specified in the publication); Plasmodium falciparum [Phillips 2010]
- 0.0002 mM for (2Z)-N-(3-chloro-2'-methoxybiphenyl-4-yl)-2-cyano-3-hydroxybut-2-enamide; Homo sapiens [Davies 2009]
- 0.000201 mM for 2-(4-(2-chloropyridin-3-yl)phenyl)-3-methyl-6-(trifluoromethyl)-1,7-naphthyridine-4-carboxylic acid (pH 8.0, 22°C); Homo sapiens [Madak 2018]
- 0.00021 mM for N-[3-fluoro-4-(trifluoromethyl)phenyl]-5-methyl[1,2,4]triazolo[1,5-a]pyrimidin-7-amine (pH not specified in the publication, temperature not specified in the publication); Homo sapiens [Phillips 2010]
- 0.00021 mM for N-anthracen-2-yl-5-methyl[1,2,4]triazolo[1,5-a]pyrimidin-7-amine (pH 8.0, 20°C, mutant F188A); Plasmodium falciparum [Deng 2009]
- 0.00023 mM for 1-(2-methoxyphenyl)-3-naphthalen-1-ylurea (pH not specified in the publication, temperature not specified in the publication); Plasmodium falciparum [Phillips 2010]
- 0.000235 mM for 2-(4-(2-chloro-6-methylpyridin-3-yl)phenyl)quinoline-4-carboxylic acid (pH 8.0, 22°C); Homo sapiens [Madak 2018]
- 0.000239 mM for ethyl 2-((4-chlorophenyl)amino)-4-phenylthiazole-5-carboxylate (at pH 8.0 and 22°C); Homo sapiens [Zhu 2015]
- 0.00025 mM for 2-(4-cyclohexylphenyl)quinoline-4-carboxylic acid (pH 8.0, 22°C); Homo sapiens [Madak 2018]
- 0.00025 mM for N-cyclopropyl-5-(2,3-dihydro-4H-1,4-benzothiazin-4-yl)thiophene-2-carboxamide (pH 8.0); Plasmodium falciparum [Patel 2008]
- 0.000259 mM for 2-(4-(2-chloropyridin-3-yl)phenyl)-3-methyl-1,7-naphthyridine-4-carboxylic acid (pH 8.0, 22°C); Homo sapiens [Madak 2018]
- 0.00028 mM for 2-[4-(4-chlorophenyl)piperazin-1-yl]-3-hydroxynaphthalene-1,4-dione (pH 8.2, 25°C); Schistosoma mansoni [Calil 2019]
- 0.00028 mM for 5-methyl-N-[4-(trifluoromethyl)phenyl][1,2,4]triazolo[1,5-a]pyrimidin-7-amine (pH not specified in the publication, temperature not specified in the publication); Plasmodium falciparum [Phillips 2010]
- 0.00028 mM for N-cyclopropyl-5-(2,3-dihydro-4H-1,4-benzothiazin-4-yl)thiophene-2-carboxamide (pH 8.0); Plasmodium vivax [Patel 2008]
- 0.000284 mM for ethyl 2-((4-(tert-butyl)phenyl)amino)-4-phenylthiazole-5-carboxylate (at pH 8.0 and 22°C); Homo sapiens [Zhu 2015]
- 0.00029 mM for 5-methyl-N-[4-(trifluoromethyl)phenyl][1,2,4]triazolo[1,5-a]pyrimidin-7-amine (pH not specified in the publication, temperature not specified in the publication); Homo sapiens [Phillips 2010]
- 0.000311 mM for ethyl 2-((3,5-difluoro-3'-methoxy-[1,1'-biphenyl]-4-yl)-amino)-4-phenylthiazole-5-carboxylate (at pH 8.0 and 22°C); Homo sapiens [Zhu 2015]
- 0.000312 mM for teriflunomide (pH 8.2, 25°C); Homo sapiens [Calil 2019]
- 0.00032 mM for teriflunomide (pH 8.2, 25°C); Homo sapiens [Nonato 2019]
- 0.000325 mM for ethyl 4-cyclopropyl-2-((3,4-dimethylphenyl)amino)thiazole-5-carboxylate (at pH 8.0 and 22°C); Homo sapiens [Zhu 2015]
- 0.00033 mM for 2-(4-fluoroanilino)-3-hydroxynaphthalene-1,4-dione (pH 8.2, 25°C); Homo sapiens [Calil 2019]
- 0.00034 mM for 4-pentyl-1,3,4,10-tetrahydroacridin-9(2H)-one (pH 8.0); Plasmodium falciparum [Patel 2008]
- 0.00034 mM for 4-pentyl-1,3,4,10-tetrahydroacridin-9(2H)-one (pH not specified in the publication, temperature not specified in the publication); Plasmodium falciparum [Phillips 2010]
- 0.000372 mM for ethyl 2-((3-chloro-4-methylphenyl)amino)-4-cyclopropylthiazole-5-carboxylate (at pH 8.0 and 22°C); Homo sapiens [Zhu 2015]
- 0.000373 mM for 2-(4-(4-methylpyridin-3-yl)phenyl)quinoline-4-carboxylic acid (pH 8.0, 22°C); Homo sapiens [Madak 2018]
- 0.00038 mM for 2-hydroxy-3-[4-(4-nitrophenyl)piperazin-1-yl]naphthalene-1,4-dione (pH 8.2, 25°C); Schistosoma mansoni [Calil 2019]
- 0.00038 mM for N-cyclopropyl-5-(2,3-dihydro-4H-1,4-benzothiazin-4-yl)thiophene-2-carboxamide (pH 8.0); Plasmodium berghei [Patel 2008]
- 0.000391 mM for 2-(4-(pyridin-3-yl)phenyl)quinoline-4-carboxylic acid (pH 8.0, 22°C); Homo sapiens [Madak 2018]
- 0.000393 mM for ethyl 2-((3,5-dichlorophenyl)amino)-4-phenylthiazole-5-carboxylate (at pH 8.0 and 22°C); Homo sapiens [Zhu 2015]
- 0.000408 mM for ethyl 4-phenyl-2-((4-(trifluoromethyl)phenyl)amino)-thiazole-5-carboxylate (at pH 8.0 and 22°C); Homo sapiens [Zhu 2015]
- 0.00042 mM for 5-(2-methyl-1H-indol-1-yl)-N-propylthiophene-2-carboxamide (pH 8.0); Plasmodium vivax [Patel 2008]
- 0.00043 mM for atovaquone (pH 8.2, 25°C); Schistosoma mansoni [Nonato 2019, Calil 2019]
- 0.00044 mM for 2-[4-(2,3-dichlorophenyl)piperazin-1-yl]-3-hydroxynaphthalene-1,4-dione (pH 8.2, 25°C); Schistosoma mansoni [Calil 2019]
- 0.00044 mM for 2-cyano-3-(9-ethyl-9H-carbazol-3-ylamino)acrylic acid ethyl ester (IC50: 0.00044 mM); Plasmodium falciparum [Heikkilä 2007]
- 0.000453 mM for ethyl 2-(anthracen-2-ylamino)-4-phenylthiazole-5-carboxylate (at pH 8.0 and 22°C); Homo sapiens [Zhu 2015]
- 0.00046 mM for 5-(1H-indol-1-yl)-N-propylthiophene-2-carboxamide (pH not specified in the publication, temperature not specified in the publication); Plasmodium falciparum [Phillips 2010]
- 0.00047 mM for 5-(1H-benzimidazol-1-yl)-N-propylthiophene-2-carboxamide (pH not specified in the publication, temperature not specified in the publication); Homo sapiens [Phillips 2010]
- 0.0005 mM for N-(3-fluorophenyl)-5-methyl[1,2,4]triazolo[1,5-a]pyrimidin-7-amine (pH not specified in the publication, temperature not specified in the publication); Homo sapiens [Phillips 2010]
- 0.000504 mM for 2-(4-(2-fluoropyridin-3-yl)phenyl)-3-methylquinoline-4-carboxylic acid (pH 8.0, 22°C); Homo sapiens [Madak 2018]
- 0.00051 mM for 4-pentyl-1,3,4,10-tetrahydroacridin-9(2H)-one (pH 8.0); Plasmodium vivax [Patel 2008]
- 0.000515 mM for ethyl 4-(tert-butyl)-2-((3,4-dimethylphenyl)amino)thiazole-5-carboxylate (at pH 8.0 and 22°C); Homo sapiens [Zhu 2015]
- 0.000541 mM for 2-(4-chloroanilino)-3-hydroxynaphthalene-1,4-dione (pH 8.2, 25°C); Homo sapiens [Calil 2019]
- 0.000552 mM for ethyl 4-(tert-butyl)-2-((3-chloro-4-methylphenyl)amino)-thiazole-5-carboxylate (at pH 8.0 and 22°C); Homo sapiens [Zhu 2015]
- 0.000554 mM for 1-hydroxy-2-dodecyl-4(1)quinolone (wild type enzyme, at pH 8.0 and 25°C); Toxoplasma gondii [Hegewald 2013]
- 0.000562 mM for 1-(4-methyl-2-(naphthalen-2-ylamino)thiazol-5-yl)ethan-1-one (at pH 8.0 and 22°C); Homo sapiens [Zhu 2015]
- 0.00063 mM for 5-(2-methyl-1H-benzimidazol-1-yl)-N-propylthiophene-2-carboxamide (pH not specified in the publication, temperature not specified in the publication); Homo sapiens [Phillips 2010]
- 0.000645 mM for ethyl 4-cyclopropyl-2-((4-fluoro-3-methylphenyl)amino)-thiazole-5-carboxylate (at pH 8.0 and 22°C); Homo sapiens [Zhu 2015]
- 0.00065 mM for 9-(naphthalen-2-yl)-3,4-dihydro-2H,6H-pyrimido[1,2-c][1,3]benzothiazin-6-imine (pH 8.0, temperature not specified in the publication); Plasmodium falciparum [Hartuti 2021]
- 0.000652 mM for ethyl 4-(tert-butyl)-2-((3-fluoro-4-methylphenyl)amino)-thiazole-5-carboxylate (at pH 8.0 and 22°C); Homo sapiens [Zhu 2015]
- 0.00068 mM for 9-phenyl-3,4-dihydro-2H,6H-pyrimido[1,2-c][1,3]benzothiazin-6-imine (pH 8.0, temperature not specified in the publication); Plasmodium falciparum [Hartuti 2021]
- 0.00068 mM for N-(3-chlorophenyl)-5-methyl[1,2,4]triazolo[1,5-a]pyrimidin-7-amine (pH not specified in the publication, temperature not specified in the publication); Homo sapiens [Phillips 2010]
- 0.0007 mM for 5-(1H-benzimidazol-1-yl)-N-propylthiophene-2-carboxamide (pH not specified in the publication, temperature not specified in the publication); Plasmodium falciparum [Phillips 2010]
- 0.0007 mM for N-(anthracen-2-yl)-5-methyl[1,2,4]triazolo[1,5-a]pyrimidin-7-amine (pH not specified in the publication, temperature not specified in the publication); Homo sapiens [Phillips 2010]
- 0.000709 mM for 2-hydroxy-3-(3-methylbutyl)naphthalene-1,4-dione (pH 8.2, 25°C); Homo sapiens [Calil 2019]
- 0.00071 mM for 5-(1H-indol-1-yl)-N-propylthiophene-2-carboxamide (pH not specified in the publication, temperature not specified in the publication); Homo sapiens [Phillips 2010]
- 0.000711 mM for 2-hydroxy-3-(4-phenylpiperazin-1-yl)naphthalene-1,4-dione (pH 8.2, 25°C); Schistosoma mansoni [Calil 2019]
- 0.00073 mM for brequinar (pH 8.0, 22°C); Homo sapiens [Madak 2018]
- 0.00076 mM for 10-phenyl-3,4-dihydro-2H,6H-pyrimido[1,2-c][1,3]benzothiazin-6-imine (pH 8.0, temperature not specified in the publication); Plasmodium falciparum [Hartuti 2021]
- 0.00076 mM for trifluoromethyl 6-(6-imino-3,4-dihydro-2H,6H-pyrimido[1,2-c][1,3]benzothiazin-9-yl)-1H-indole-3-carboxylate (pH 8.0, temperature not specified in the publication); Plasmodium falciparum [Hartuti 2021]
- 0.00078 mM for N-(4-bromophenyl)-5-methyl[1,2,4]triazolo[1,5-a]pyrimidin-7-amine (pH not specified in the publication, temperature not specified in the publication); Plasmodium falciparum [Phillips 2010]
- 0.000784 mM for ethyl 4-phenyl-2-(phenylamino)thiazole-5-carboxylate (at pH 8.0 and 22°C); Homo sapiens [Zhu 2015]
- 0.000808 mM for 2-(2-chloroanilino)-3-hydroxynaphthalene-1,4-dione (pH 8.2, 25°C); Homo sapiens [Calil 2019]
- 0.00085 mM for 9-(naphthalen-1-yl)-3,4-dihydro-2H,6H-pyrimido[1,2-c][1,3]benzothiazin-6-imine (pH 8.0, temperature not specified in the publication); Plasmodium falciparum [Hartuti 2021]
- 0.000887 mM for ethyl 4-methyl-2-(naphthalen-2-ylamino)thiazole-5-carboxylate (at pH 8.0 and 22°C); Homo sapiens [Zhu 2015]
- 0.0009 mM for leflunomide (pH 8.0, 22°C); Homo sapiens [Petrovic 2020]
- 0.000911 mM for 2-(3-chloroanilino)-3-hydroxynaphthalene-1,4-dione (pH 8.2, 25°C); Homo sapiens [Calil 2019]
- 0.00093 mM for 2-[(E)-2-(2-methylphenyl)ethenyl]quinolin-4-ol (pH not specified in the publication, temperature not specified in the publication); Plasmodium falciparum [Phillips 2010]
- 0.00094 mM for 8-(thiolan-3-yl)-3,4-dihydro-2H-pyrimido[1,2-b][1,2]benzothiazole (pH 8.0, temperature not specified in the publication); Plasmodium falciparum [Hartuti 2021]
- 0.00096 mM for 9-(isoquinolin-6-yl)-3,4-dihydro-2H,6H-pyrimido[1,2-c][1,3]benzothiazin-6-imine (pH 8.0, temperature not specified in the publication); Plasmodium falciparum [Hartuti 2021]
- 0.00096 mM for 9-[4-(methylsulfanyl)phenyl]-3,4-dihydro-2H,6H-pyrimido[1,2-c][1,3]benzothiazin-6-imine (pH 8.0, temperature not specified in the publication); Plasmodium falciparum [Hartuti 2021]
- 0.000969 mM for ethyl 2-((3-chloro-4-methylphenyl)amino)-4-methylthiazole-5-carboxylate (at pH 8.0 and 22°C); Homo sapiens [Zhu 2015]
- 0.00097 mM for 9-(2,3-dihydro-1,4-benzodioxin-6-yl)-3,4-dihydro-2H,6H-pyrimido[1,2-c][1,3]benzothiazin-6-imine (pH 8.0, temperature not specified in the publication); Plasmodium falciparum [Hartuti 2021]
- 0.001 mM for 2-(4-fluoroanilino)-3-hydroxynaphthalene-1,4-dione (pH 8.2, 25°C); Schistosoma mansoni [Calil 2019]
- 0.001 mM for 2-[(4-chlorophenyl)sulfanyl]-5-methyl[1,2,4]triazolo[1,5-a]pyrimidin-7-ol (pH not specified in the publication, temperature not specified in the publication); Plasmodium falciparum [Bedingfield 2012]
- 0.001 mM for 2-[[(4-chlorophenyl)methyl]sulfanyl]-5-methyl[1,2,4]triazolo[1,5-a]pyrimidin-7(4H)-one (pH and temperature not specified in the publication); Plasmodium falciparum [Stocks 2014]
- 0.00104 mM for 2-(4-isobutylphenyl)quinoline-4-carboxylic acid (pH 8.0, 22°C); Homo sapiens [Madak 2018]
- 0.00105 mM for 2-[(2,3-dihydro-1,4-benzodioxin-6-yl)amino]-3-hydroxynaphthalene-1,4-dione (pH 8.2, 25°C); Homo sapiens [Calil 2019]
- 0.00107 mM for 9-(4-phenoxyphenyl)-3,4-dihydro-2H,6H-pyrimido[1,2-c][1,3]benzothiazin-6-imine (pH 8.0, temperature not specified in the publication); Plasmodium falciparum [Hartuti 2021]
- 0.00107 mM for 9-[(E)-2-phenylethenyl]-3,4-dihydro-2H,6H-pyrimido[1,2-c][1,3]benzothiazin-6-imine (pH 8.0, temperature not specified in the publication); Plasmodium falciparum [Hartuti 2021]
- 0.0011 mM for 8-(1,8a-dihydronaphthalen-1-yl)-3,4-dihydro-2H-pyrimido[1,2-b][1,2]benzothiazole (pH 8.0, temperature not specified in the publication); Plasmodium falciparum [Hartuti 2021]
- 0.001108 mM for ethyl 2-(benzo[d][1,3]dioxol-5-ylamino)-4-phenylthiazole-5-carboxylate (at pH 8.0 and 22°C); Homo sapiens [Zhu 2015]
- 0.00115 mM for 9-(2-nitrophenyl)-3,4-dihydro-2H-pyrimido[1,2-b][1,2]benzothiazole (pH 8.0, temperature not specified in the publication); Plasmodium falciparum [Hartuti 2021]
- 0.00115 mM for methyl 4-(3,4-dihydro-2H-pyrimido[1,2-b][1,2]benzothiazol-9-yl)benzoate (pH 8.0, temperature not specified in the publication); Plasmodium falciparum [Hartuti 2021]
- 0.00118 mM for 9-(2-methoxyphenyl)-3,4-dihydro-2H-pyrimido[1,2-b][1,2]benzothiazole (pH 8.0, temperature not specified in the publication); Plasmodium falciparum [Hartuti 2021]
- 0.00118 mM for 9-(2H-1,3-benzodioxol-5-yl)-3,4-dihydro-2H,6H-pyrimido[1,2-c][1,3]benzothiazin-6-imine (pH 8.0, temperature not specified in the publication); Plasmodium falciparum [Hartuti 2021]
- 0.0012 mM for isolapachol (pH 8.2, 25°C); Schistosoma mansoni [Calil 2019]
- 0.00121 mM for [4-(6-imino-3,4-dihydro-2H,6H-pyrimido[1,2-c][1,3]benzothiazin-9-yl)phenyl](4-[[(prop-2-yn-1-yl)oxy]methyl]phenyl)methanone (pH 8.0, temperature not specified in the publication); Plasmodium falciparum [Hartuti 2021]
- 0.00122 mM for 2-([1,1'-biphenyl]-4-yl)-3-methyl-1,8-naphthyridine-4-carboxylic acid (pH 8.0, 22°C); Homo sapiens [Madak 2018]
- 0.00122 mM for methyl 4-(6-imino-3,4-dihydro-2H,6H-pyrimido[1,2-c][1,3]benzothiazin-9-yl)benzoate (pH 8.0, temperature not specified in the publication); Plasmodium falciparum [Hartuti 2021]
- 0.00129 mM for 8-(1,3,3a,4-tetrahydro-2-benzofuran-4-yl)-3,4-dihydro-2H-pyrimido[1,2-b][1,2]benzothiazole (pH 8.0, temperature not specified in the publication); Plasmodium falciparum [Hartuti 2021]
- 0.0013 mM for 5-methyl-N-(naphthalen-2-yl)[1,2,4]triazolo[1,5-a]pyrimidin-7-amine (pH 8.0, 20°C, mutant F227A); Plasmodium falciparum [Deng 2009]
- 0.0013 mM for 5-methyl-N-(naphthalen-2-yl)[1,2,4]triazolo[1,5-a]pyrimidin-7-amine (pH 8.0, 20°C, mutant H185A); Plasmodium falciparum [Deng 2009]
- 0.0013 mM for 9-(1-benzofuran-2-yl)-3,4-dihydro-2H,6H-pyrimido[1,2-c][1,3]benzothiazin-6-imine (pH 8.0, temperature not specified in the publication); Plasmodium falciparum [Hartuti 2021]
- 0.0013 mM for 9-(4-nitrophenyl)-3,4-dihydro-2H-pyrimido[1,2-b][1,2]benzothiazole (pH 8.0, temperature not specified in the publication); Plasmodium falciparum [Hartuti 2021]
- 0.0013 mM for N-anthracen-2-yl-5-methyl[1,2,4]triazolo[1,5-a]pyrimidin-7-amine (pH 8.0, 20°C, mutant H185A); Plasmodium falciparum [Deng 2009]
- 0.001358 mM for ethyl 2-((3,4-dimethylphenyl)amino)-4-methylthiazole-5-carboxylate (at pH 8.0 and 22°C); Homo sapiens [Zhu 2015]
- 0.0014 mM for 5-methyl-N-[4-(trifluoromethyl)phenyl][1,2,4]triazolo[1,5-a]pyrimidin-7-amine (pH 8.0, 20°C, mutant F188A); Plasmodium falciparum [Deng 2009]
- 0.0014 mM for N-(3-chlorophenyl)-5-methyl[1,2,4]triazolo[1,5-a]pyrimidin-7-amine (pH not specified in the publication, temperature not specified in the publication); Plasmodium falciparum [Phillips 2010]
- 0.00142 mM for 2-(4-(2-fluoropyridin-3-yl)phenyl)quinoline-4-carboxylic acid (pH 8.0, 22°C); Homo sapiens [Madak 2018]
- 0.00143 mM for 2-(4-(4-(trifluoromethyl)pyridin-3-yl)phenyl)quinoline-4-carboxylic acid (pH 8.0, 22°C); Homo sapiens [Madak 2018]
- 0.00143 mM for 9-[4-(trifluoromethoxy)phenyl]-3,4-dihydro-2H,6H-pyrimido[1,2-c][1,3]benzothiazin-6-imine (pH 8.0, temperature not specified in the publication); Plasmodium falciparum [Hartuti 2021]
- 0.00143 mM for methyl 3-(3,4-dihydro-2H-pyrimido[1,2-b][1,2]benzothiazol-9-yl)benzoate (pH 8.0, temperature not specified in the publication); Plasmodium falciparum [Hartuti 2021]
- 0.00144 mM for 3-(3,4-dihydro-2H-pyrimido[1,2-b][1,2]benzothiazol-9-yl)phenol (pH 8.0, temperature not specified in the publication); Plasmodium falciparum [Hartuti 2021]
- 0.00144 mM for ethyl 2-((4-methoxyphenyl)amino)-4-phenylthiazole-5-carboxylate (at pH 8.0 and 22°C); Homo sapiens [Zhu 2015]
- 0.00148 mM for 8-(pyridin-3-yl)-3,4-dihydro-2H-pyrimido[1,2-b][1,2]benzothiazole (pH 8.0, temperature not specified in the publication); Plasmodium falciparum [Hartuti 2021]
- 0.00151 mM for 9-phenyl-3,4-dihydro-2H-pyrimido[1,2-b][1,2]benzothiazole (pH 8.0, temperature not specified in the publication); Plasmodium falciparum [Hartuti 2021]
- 0.00152 mM for 9-(3-ethylphenyl)-3,4-dihydro-2H,6H-pyrimido[1,2-c][1,3]benzothiazin-6-imine (pH 8.0, temperature not specified in the publication); Plasmodium falciparum [Hartuti 2021]
- 0.00153 mM for 8-(oxolan-2-yl)-3,4-dihydro-2H-pyrimido[1,2-b][1,2]benzothiazole (pH 8.0, temperature not specified in the publication); Plasmodium falciparum [Hartuti 2021]

Enzyme: EC 1.3.5.2: dihydroorotate dehydrogenase (quinone).

References:
[Bjoernberg 1999] Bjoernberg, O.; Gruener, A.C.; Roepstorff, P.; Jensen, K.F. The activity of Escherichia coli dihydroorotate dehydrogenase is dependent on a conserved loop identified by sequence homology, mutagenesis, and limited proteolysis (1999), Biochemistry, 38, 2899-2908.
[Copeland 1995] Copeland, R.A.; Davis, J.P.; Dowling, R.L.; Lombardo, D.; Murphy, K.B.; Patterson, T.A. Recombinant human dihydroorotate dehydrogenase: expression, purification, and characterization of a catalytically functional truncated enzyme (1995), Arch. Biochem. Biophys., 323, 79-86.
[Krungkrai 1995] Krungkrai, J. Purification, characterization and localization of mitochondrial dihydroorotate dehydrogenase in Plasmodium falciparum, human malaria parasite (1995), Biochim. Biophys. Acta, 1243, 351-360.
[Marcinkeviciene 2000] Marcinkeviciene, J.; Jiang, W.; Locke, G.; Kopcho, L.M.; Rogers, M.J.; Copeland, R.A. A second dihydroorotate dehydrogenase (Type A) of the human pathogen Enterococcus faecalis: expression, purification, and steady-state kinetic mechanism (2000), Arch. Biochem. Biophys., 377, 178-186.
[Hines 1989] Hines, V.; Johnston, M. Analysis of the kinetic mechanism of the bovine liver mitochondrial dihydroorotate dehydrogenase (1989), Biochemistry, 28, 1222-1226.
[Knecht 1996] Knecht, W.; Bergjohann, U.; Gonski, S.; Kirschbaum, B.; Loffler, M. Functional expression of a fragment of human dihydroorotate dehydrogenase by means of the baculovirus expression vector system, and kinetic investigation of the purified recombinant enzyme (1996), Eur. J. Biochem., 240, 292-301.
[Davis 1996] Davis, J.P.; Cain, G.A.; Pitts, W.J.; Magolda, R.L.; Copeland, R.A. The immunosuppressive metabolite of leflunomide is a potent inhibitor of human dihydroorotate dehydrogenase (1996), Biochemistry, 35, 1270-1273.
[Knecht 2000] Knecht, W.; Henseling, J.; Loffler, M. Kinetics of inhibition of human and rat dihydroorotate dehydrogenase by atovaquone, lawsone derivatives, brequinar sodium and polyporic acid (2000), Chem. Biol. Interact., 124, 61-76.
[Baldwin 2002] Baldwin, J.; Farajallah, A.M.; Malmquist, N.A.; Rathod, P.K.; Phillips, M.A. Malarial dihydroorotate dehydrogenase. Substrate and inhibitor specificity (2002), J. Biol. Chem., 277, 41827-41834.
[Heikkilä 2007] Heikkilä, T.; Ramsey, C.; Davies, M.; Galtier, C.; Stead, A.M.W.; Johnson, A.P.; Fishwick, C.W.G.; Boa, A.N.; McConkey, G.A. Design and synthesis of potent inhibitors of the malaria parasite dihydroorotate dehydrogenase (2007), J. Med. Chem., 50, 186-191.
[Walse 2008] Walse, B.; Dufe, V.; Svensson, B.; Fritzson, I.; Dahlberg, L.; Khairoullina, A.; Wellmar, U.; Al-Karadaghi, S. The structures of human dihydroorotate dehydrogenase with and without inhibitor reveal conformational flexibility in the inhibitor and substrate binding sites (2008), Biochemistry, 47, 8929-8936.
[Patel 2008] Patel, V.; Booker, M.; Kramer, M.; Ross, L.; Celatka, C.; Kennedy, L.; Dvorin, J.; Duraisingh, M.; Sliz, P.; Wirth, D.; Clardy, J. Identification and characterization of small molecule inhibitors of Plasmodium falciparum dihydroorotate dehydrogenase (2008), J. Biol. Chem., 283, 35078-35085.
[Deng 2009] Deng, X.; Gujjar, R.; El Mazouni, F.; Kaminsky, W.; Malmquist, N.A.; Goldsmith, E.J.; Rathod, P.K.; Phillips, M.A. Structural plasticity of malaria dihydroorotate dehydrogenase allows selective binding of diverse chemical scaffolds (2009), J. Biol. Chem., 284, 26999-27009.
[Davies 2009] Davies, M.; Heikkila, T.; McConkey, G.; Fishwick, C.; Parsons, M.; Johnson, A. Structure-based design, synthesis, and characterization of inhibitors of human and Plasmodium falciparum dihydroorotate dehydrogenases (2009), J. Med. Chem., 52, 2683-2693.
[Phillips 2010] Phillips, M.A.; Rathod, P.K. Plasmodium dihydroorotate dehydrogenase: a promising target for novel anti-malarial chemotherapy (2010), Infect. Disord. Drug Targets, 10, 226-239.
[Booker 2010] Booker, M.L.; Bastos, C.M.; Kramer, M.L.; Barker, R.H.; Skerlj, R.; Sidhu, A.B.; Deng, X.; Celatka, C.; Cortese, J.F.; Guerrero Bravo, J.E.; Crespo Llado, K.N.; Serrano, A.E.; Angulo-Barturen, I.; Jimenez-Diaz, M.B.; Viera, S.; Garuti, H.; Wittlin, S.; Papastogiannidis, P.; Lin, J.W.; Janse, C.J.; Khan, S.M. Novel inhibitors of Plasmodium falciparum dihydroorotate dehydrogenase with anti-malarial activity in the mouse model (2010), J. Biol. Chem., 285, 33054-33064.
[Bedingfield 2012] Bedingfield, P.T.; Cowen, D.; Acklam, P.; Cunningham, F.; Parsons, M.R.; McConkey, G.A.; Fishwick, C.W.; Johnson, A.P. Factors influencing the specificity of inhibitor binding to the human and malaria parasite dihydroorotate dehydrogenases (2012), J. Med. Chem., 55, 5841-5850.
[Hegewald 2013] Hegewald, J.; Gross, U.; Bohne, W. Identification of dihydroorotate dehydrogenase as a relevant drug target for 1-hydroxyquinolones in Toxoplasma gondii (2013), Mol. Biochem. Parasitol., 190, 6-15.
[Zhu 2015] Zhu, J.; Han, L.; Diao, Y.; Ren, X.; Xu, M.; Xu, L.; Li, S.; Li, Q.; Dong, D.; Huang, J.; Liu, X.; Zhao, Z.; Wang, R.; Zhu, L.; Xu, Y.; Qian, X.; Li, H. Design, synthesis, X-ray crystallographic analysis, and biological evaluation of thiazole derivatives as potent and selective inhibitors of human dihydroorotate dehydrogenase (2015), J. Med. Chem., 58, 1123-1139.
[Stocks 2014] Stocks, P.A.; Barton, V.; Antoine, T.; Biagini, G.A.; Ward, S.A.; ONeill, P.M. Novel inhibitors of the Plasmodium falciparum electron transport chain (2014), Parasitology, 141, 50-65.
[Nonato 2019] Nonato, M.C.; de Padua, R.A.P.; David, J.S.; Reis, R.A.G.; Tomaleri, G.P.; DMuniz Pereira, H.; Calil, F.A. Structural basis for the design of selective inhibitors for Schistosoma mansoni dihydroorotate dehydrogenase (2019), Biochimie, 158, 180-190 .
[Petrovic 2020] Petrovic, M.; Roschger, C.; Chaudary, S.; Zierer, A.; Mladenovic, M.; Jakovljevic, K.; Markovic, V.; Botta, B.; Joksovic, M. Potent human dihydroorotate dehydrogenase inhibitory activity of new quinoline-4-carboxylic acids derived from phenolic aldehydes synthesis, cytotoxicity, lipophilicity and molecular docking studies (2020), Bioorg. Chem., 105, 104373 .
[Calil 2019] Calil, F.A.; David, J.S.; Chiappetta, E.R.C.; Fumagalli, F.; Mello, R.B.; Leite, F.H.A.; Castilho, M.S.; Emery, F.S.; Nonato, M.C. Ligand-based design, synthesis and biochemical evaluation of potent and selective inhibitors of Schistosoma mansoni dihydroorotate dehydrogenase (2019), Eur. J. Med. Chem., 167, 357-366 .
[Hartuti 2021] Hartuti, E.D.; Sakura, T.; Tagod, M.S.O.; Yoshida, E.; Wang, X.; Mochizuki, K.; Acharjee, R.; Matsuo, Y.; Tokumasu, F.; Mori, M.; Waluyo, D.; Shiomi, K.; Nozaki, T.; Hamano, S.; Shiba, T.; Kita, K.; Inaoka, D.K. Identification of 3,4-dihydro-2H,6H-pyrimido[1,2-c][1,3]benzothiazin-6-imine derivatives as novel selective inhibitors of Plasmodium falciparum dihydroorotate dehydrogenase (2021), Int. J. Mol. Sci., 22, 7236 .
[Madak 2018] Madak, J.; Cuthbertson, C.; Miyata, Y.; Tamura, S.; Petrunak, E.; Stuckey, J.; Han, Y.; He, M.; Sun, D.; Showalter, H.; Neamati, N. Design, synthesis, and biological evaluation of 4-quinoline carboxylic acids as inhibitors of dihydroorotate dehydrogenase (2018), J. Med. Chem., 61, 5162-5186 .